A lipid-related gene of Mus musculus (LIPID MAPS Proteome Database).

EC Number: 2.7.1.68
Biophysicochemical Properties: Kinetic parameters: KM=34 uM for PtdIns(4)P {ECO:0000269 PubMed:9535851}; KM=27 uM for ATP {ECO:0000269 PubMed:9535851};
Catalytic Activity: ATP + 1-phosphatidyl-1D-myo-inositol 4- phosphate = ADP + 1-phosphatidyl-1D-myo-inositol 4,5-bisphosphate.
Enzyme Regulation: Activated by phosphatidic acid. {ECO:0000269 PubMed:8798574, ECO:0000269 PubMed:9535851}.
Function: Participates in the biosynthesis of phosphatidylinositol 4,5-bisphosphate. Mediates RAC1-dependent reorganization of actin filaments. Contributes to the activation of PLD2. Together with PIP5K1A is required after stimulation of G-protein coupled receptors for stable platelet adhesion. {ECO:0000269 PubMed:10679324, ECO:0000269 PubMed:18772378, ECO:0000269 PubMed:8798574}.
Similarity: Contains 1 PIPK domain. {ECO:0000255 PROSITE- ProRule:PRU00781}.
Subcellular Location: Endomembrane system {ECO:0000250}. Note=Associated with membranes. {ECO:0000250}.
Subunit: Interacts with RAC1, AJUBA, PLD1, PLD2 and ARF1. {ECO:0000269 PubMed:10679324, ECO:0000269 PubMed:10747863, ECO:0000269 PubMed:11032811, ECO:0000269 PubMed:15870270}.
Tissue Specificity: Highly expressed in brain and testis. Barely detectable in liver and skeletal muscle. {ECO:0000269 PubMed:8798574}.
KEGG pathways: Endocytosis; Fc gamma R-mediated phagocytosis
GO function: 1-phosphatidylinositol-4-phosphate 5-kinase activity (IDA); ATP binding (IEA)
GO process: phosphatidylinositol metabolic process (IDA); phosphatidylinositol phosphorylation (IDA)
GO component: membrane (IEA); uropod (IEA)
Domains: Phosphatidylinositol-4-phosphate 5-kinase; Phosphatidylinositol-4-phosphate 5-kinase, C-terminal; Phosphatidylinositol-4-phosphate 5-kinase, N-terminal domain; Phosphatidylinositol-4-phosphate 5-kinase, core; Phosphatidylinositol-4-phosphate 5-kinase, core, subgroup

This is Pip5k1b, phosphatidylinositol-4-phosphate 5-kinase, type 1 beta (Mus musculus).